MIBiG BGC0000333: cyclomarin D

Organism: Salinispora arenicola CNS-205 (NCBI taxon 391037)
Biosynthetic class: NRPS, Type I (thioesterases Sare_4565 (Type I); release by macrolactamization)
Locus: CP000850.1, positions 5140169-5187645. Evidence linking the locus to the compound: Knock-out studies
Annotation: completeness complete, quality questionable.

Compounds
- cyclomarin D: C55H80N8O10, 1012.5997 Da; SMILES CO[C@@H]([C@@H]1NC(=O)[C@H](C)NC(=O)[C@H](C[C@@H](C)CO)NC(=O)[C@@H](NC(=O)[C@@H](NC(=O)[C@H](CC(C)C)N(C)C(=O)[C@@H](NC1=O)C(C)C)[C@H](C)C=C(C)C)[C@H](O)C1=CN(C2=C1C=CC=C2)C(C)(C)C=C)C1=CC=CC=C1; bioactivity: cytotoxic; database ids npatlas:NPA011889, pubchem:25220882

Assembly line
Module 1 on Sare_4562 (NRPS type1): adenylation selecting tryptophan, 1-(1,1-dimethylallyl)-tryptophan, N-(1-methyl)-tryptophan, N-(1-propargyl)-tryptophan [Feeding study; Knock-out studies; Structure-based inference]
Module 2 on Sare_4562 (NRPS type1): condensation (LCL) - adenylation selecting leucine [Structure-based inference] - methyltransferase
Module 3 on Sare_4562 (NRPS type1): condensation (LCL) - adenylation selecting alanine [Structure-based inference]
Module 4 on Sare_4562 (NRPS type1): condensation (LCL) - adenylation selecting phenylalanine [Structure-based inference]
Module 5 on Sare_4562 (NRPS type1): condensation (LCL) - adenylation selecting valine [Structure-based inference]
Module 6 on Sare_4562 (NRPS type1): condensation (LCL) - adenylation selecting leucine [Structure-based inference]
Module 7 on Sare_4562 (NRPS type1): condensation (LCL) - adenylation selecting 2-amino-3,5-dimethyl-4-hexenoic Acid [Structure-based inference]

Genes, in cluster order
- Sare_4547 (ABW00316.1): pyruvate phosphate dikinase PEP/pyruvate-binding. predicted role: biosynthetic, additional; domains PPDK_N
- Sare_4548 (ABW00317.1): conserved hypothetical protein
- Sare_4549 (ABW00318.1): Phosphoglycerate mutase
- Sare_4550 (ABW00319.1): daunorubicin resistance ABC transporter ATPase subunit. predicted role: transport
- Sare_4551 (ABW00320.1): ABC-2 type transporter. predicted role: transport
- Sare_4552 (ABW00321.1): transcriptional regulator, winged helix family. predicted role: regulatory
- Sare_4553 (ABW00322.1): cytochrome P450. predicted role: biosynthetic, additional; domains p450
- Sare_4554 (ABW00323.1): methyltransferase FkbM family
- Sare_4555 (ABW00324.1): Thioesterase. predicted role: biosynthetic, additional; domain order Thioesterase
- Sare_4556 (ABW00325.1): hypothetical protein
- Sare_4557 (ABW00326.1): cytochrome P450. predicted role: biosynthetic, additional; domains p450
- Sare_4558 (ABW00327.1): transposase IS4 family protein
- Sare_4559 (ABW00328.1): transcriptional regulator, LuxR family. predicted role: regulatory
- Sare_4560 (ABW00329.1): cytochrome P450. predicted role: biosynthetic, additional; domains p450
- Sare_4561 (ABW00330.1): Phytanoyl-CoA dioxygenase. predicted role: biosynthetic, additional; domains PhyH
- Sare_4562 (ABW00331.1): amino acid adenylation domain. predicted role: biosynthetic; domain order AMP-binding - PCP - Condensation_LCL - AMP-binding - nMT - PCP - Condensation_LCL - AMP-binding - PCP - Condensation_LCL - AMP-binding - PCP - Condensation_LCL - AMP-binding - PCP - Condensation_LCL - AMP-binding - nMT - PCP - Condensation_LCL - AMP-binding - PCP - Thioesterase
- Sare_4563 (ABW00332.1): MbtH domain protein. predicted role: biosynthetic, additional
- Sare_4564 (ABW00333.1): isopentenyl-diphosphate delta-isomerase, type 1. EC 5.3.3.2
- Sare_4565 (ABW00334.1): hypothetical protein. predicted role: biosynthetic; domains indole_PTase
- Sare_4566 (ABW00335.1): Acetaldehyde dehydrogenase
- Sare_4567 (ABW00336.1): pyruvate carboxyltransferase. predicted role: biosynthetic; domains HMGL-like
- Sare_4568 (ABW00337.1): Methyltransferase type 12. predicted role: biosynthetic, additional
- Sare_4569 (ABW00338.1): 4-oxalocrotonate decarboxylase. EC 4.1.1.77

References: PMID 18331040, PMID 20055491